A KEGG ortholog group

Pathways:
IgSF CAM signaling (map04517)

Name of this ortholog: leucine-rich repeat transmembrane neuronal protein 4
KEGG ortholog K28622
Symbol: LRRTM4

Genes in model organisms:
Homo sapiens (human): LRRTM4
Rattus norvegicus (rat): Lrrtm4
